S-Aminomethyldihydrolipoylprotein (cpd11830) in ModelSEED biochemistry

formula C9H20N2ORS2, charge 1, mass 110.0; SMILES *NC(=O)CCCCC(S)CCSC[NH3+]

Synonyms: H-Protein-S-aminomethyldihydrolipoyllysine; [Protein]-S8-aminomethyldihydrolipoyllysine

KEGG C01242; BiGG alpro

Formed in:
- Glycine + H+ + Lipoylprotein <=> CO2 + S-Aminomethyldihydrolipoylprotein (rxn06377, EC 1.4.4.2)
- Lipoylprotein + L-glycine <=> CO2 + S-Aminomethyldihydrolipoylprotein (rxn11123)
- Glycine + Lipoamide <=> CO2 + S-Aminomethyldihydrolipoylprotein (rxn12978)
Consumed in:
- Tetrahydrofolate + S-Aminomethyldihydrolipoylprotein <=> NH3 + 5-10-Methylenetetrahydrofolate + Dihydrolipolprotein (rxn06600, EC 2.1.2.10)